Caption: Summary of main metabolic changes in SARS‐CoV‐2‐infected Huh7 cells at 72 hpi. The mitochondrial ETC and oxidative phosphorylation are downregulated, reducing ATP production from the TCA cycle but potentially providing protection from apoptosis. The components of the TCA producing intermediates for viral amino acid synthesis are upregulated. While the production of ATP is reduced in the TCA, the energy‐producing reactions of glycolysis are upregulated, producing ATP for the viral production of amino acids and RNA. Fatty acid synthesis is also upregulated, producing fatty acids for the synthesis of the viral envelope. The production of anti‐inflammatory polyunsaturated fatty acids and the electron transport chain are both downregulated. Upregulation of inflammatory proteins IP10, eotaxin, MIP‐1β and IL‐6 has been linked with the cytokine storm. AGP is an acute‐phase protein involved in the inflammatory response. Green upward arrows represent upregulation. Red downward arrows represent downregulation. (A) Upregulated transcriptomic‐informed flux reactions involved in RNA production. (B) Dysregulated transcriptomic‐informed flux reactions involved in oxidative phosphorylation and glycolysis. (C) Visual overview of main metabolic changes. (D) Dysregulated transcriptomic‐informed flux reactions involved in fatty acid metabolism; RE3243R, production of polyunsaturated fatty acids, for example oleic acid; C183806m, final step of β‐oxidation producing octanyl‐CoA; C163C143m, first step of β‐oxidation; ETF/QO, electron transfer from octanoyl‐CoA to ubiquinone. (E) Upregulated transcriptomic‐informed secretory pathways involved in the immune response. PPP, pentose phosphate pathway; FAS, fatty acid synthesis; FA, fatty acid, TCA, citric acid cycle; AA, amino acid; FA‐β‐oxidation, fatty acid‐β‐oxidation; ETC, electron transport chain; PUFA, polyunsaturated fatty acid; IP10, interferon γ‐induced protein‐10; AGP, alpha‐1 acid glycoprotein; IL‐6, interleukin 6; MIP‐1β, macrophage inflammatory protein‐1β; TDK, deoxyuridine kinase; TK, thymidine kinase; NDPK, NDP kinase; C183806m, FAOXC183806m; C163C143m, FAOXC163C143m; ETF/QO, electron transfer flavoprotein/electron transfer flavoprotein–ubiquinone oxidoreductase, CI, NADH: ubiquinone oxidoreductase; CII, succinate dehydrogenase; CIII, cytochrome reductase; CIV, cytochrome c oxidase; CV, ATP synthase; PFK, phosphofructokinase; ALDD2, aldehyde dehydrogenase.
Paper: Genome‐scale metabolic modelling of SARS‐CoV‐2 in cancer cells reveals an increased shift to glycolytic energy production. Elisabeth Yaneske, et al. FEBS Lett. 2021 Sep;595(18):2350-2365. PMC8427129, F4
Pathway figure: Genome‐scale metabolic modelling of SARS‐CoV‐2 in cancer cells reveals an increased shift to glycolytic energy production
